CYP27B1 (Homo sapiens): relations recorded in Recon X
These relations were computed from reaction records, so a cited paper may support only one of the underlying steps.

CYP27B1 catalyses a step that follows the step catalysed by CYP27A1 [PMID 7690968, 9333115, 14671156].
CYP27B1 controls consumption of 25-hydroxyvitamin D2 [PMID 9333115, 14671156]; calcidiol [PMID 9333115, 9486994, 9837822, 10518789, 11856765, 12855575 and 6 more].
CYP27B1 controls production of calcitriol [PMID 9333115, 10518789, 11856765, 12855575, 14671156, 15208365 and 3 more].